6-(N-acetyl-alpha-D-glucosaminyl)-(1-octadecanoyl,2-(9Z)-octadecenoyl-sn-glycero-3-phospho)-1D-myo-inositol(in) = 6-(N-acetyl-alpha-D-glucosaminyl)-(1-octadecanoyl,2-(9Z)-octadecenoyl-sn-glycero-3-phospho)-1D-myo-inositol(out)
Rhea reaction RHEA:71499

Left side:
- 6-(N-acetyl-alpha-D-glucosaminyl)-(1-octadecanoyl,2-(9Z)-octadecenoyl-sn-glycero-3-phospho)-1D-myo-inositol [6-(N-acetyl-α-D-glucosaminyl)-(1-stearoyl,2-(9Z)-octadecenoyl-sn-glycero-3-phospho)-1D-myo-inositol (1−)] (inside): CHEBI:190690; formula C53H97NO18P, charge -1; SMILES CCCCCCCC/C=C\CCCCCCCC(=O)O[C@H](COC(=O)CCCCCCCCCCCCCCCCC)COP(=O)([O-])O[C@@H]1[C@H](O)[C@H](O)[C@@H](O)[C@H](O)[C@H]1O[C@H]1O[C@H](CO)[C@@H](O)[C@H](O)[C@H]1NC(C)=O
Right side:
- 6-(N-acetyl-alpha-D-glucosaminyl)-(1-octadecanoyl,2-(9Z)-octadecenoyl-sn-glycero-3-phospho)-1D-myo-inositol [6-(N-acetyl-α-D-glucosaminyl)-(1-stearoyl,2-(9Z)-octadecenoyl-sn-glycero-3-phospho)-1D-myo-inositol (1−)] (outside): CHEBI:190690; formula C53H97NO18P, charge -1; SMILES CCCCCCCC/C=C\CCCCCCCC(=O)O[C@H](COC(=O)CCCCCCCCCCCCCCCCC)COP(=O)([O-])O[C@@H]1[C@H](O)[C@H](O)[C@@H](O)[C@H](O)[C@H]1O[C@H]1O[C@H](CO)[C@@H](O)[C@H](O)[C@H]1NC(C)=O
Reaction SMILES (left to right): CCCCCCCC/C=C\CCCCCCCC(=O)O[C@H](COC(=O)CCCCCCCCCCCCCCCCC)COP(=O)([O-])O[C@@H]1[C@H](O)[C@H](O)[C@@H](O)[C@H](O)[C@H]1O[C@H]1O[C@H](CO)[C@@H](O)[C@H](O)[C@H]1NC(C)=O>>CCCCCCCC/C=C\CCCCCCCC(=O)O[C@H](COC(=O)CCCCCCCCCCCCCCCCC)COP(=O)([O-])O[C@@H]1[C@H](O)[C@H](O)[C@@H](O)[C@H](O)[C@H]1O[C@H]1O[C@H](CO)[C@@H](O)[C@H](O)[C@H]1NC(C)=O
Status: approved, transport across a membrane, chemically balanced.
Specific form of: a 6-(N-acetyl-alpha-D-glucosaminyl)-1-(1,2-diacyl-sn-glycero-3-phospho)-1D-myo-inositol(in) = a 6-(N-acetyl-alpha-D-glucosaminyl)-1-(1,2-diacyl-sn-glycero-3-phospho)-1D-myo-inositol(out) (RHEA:71503)

Literature: PMID:35344438
